Tricarboxylic acid cycle in Xanthomonas citri pv. citri (strain 306)

Class: Carbohydrate metabolism

Sub-pathway: succinate from succinyl-CoA (ligase route)
Step 1 of 1: Succinate--CoA ligase [ADP-forming] subunit beta, gene sucC (XAC3236), UniProt Q8PHL5, EC 6.2.1.5
  succinyl-CoA + ADP + phosphate => succinate + ATP + CoA [RHEA:17661]
  succinyl-CoA + GDP + phosphate => GTP + succinate + CoA [RHEA:22120]
  Cofactors: Mg(2+)
  Function: Succinyl-CoA synthetase functions in the citric acid cycle (TCA), coupling the hydrolysis of succinyl-CoA to the synthesis of either ATP or GTP and thus represents the only step of substrate-level phosphorylation in the TCA. The beta subunit provides nucleotide specificity of the enzyme and binds the substrate succinate, while the binding sites for coenzyme A and phosphate are found in the alpha subunit.
  Evidence for the pathway: by sequence model
